MNXR106206: Resistance-Nodulation-Cell Division (RND)

Reaction: hydrogencarbonate [side 1] + (R)-noradrenaline [side 2] + glutathione [side 1] = hydrogencarbonate [side 2] + (R)-noradrenaline [side 1] + glutathione [side 2]
Mass and charge balanced. Transport between compartments.
Compounds:
- hydrogencarbonate (MNXM1094693; chebi:17544), CHO3, charge -1, SMILES [H]OC(=O)[O-]
- (R)-noradrenaline (MNXM31869; chebi:72587), C8H12NO3, charge 1, SMILES [NH3+]C[C@H](O)C1=CC=C(O)C(O)=C1
- glutathione (MNXM490899; chebi:57925), C10H16N3O6S, charge -1, SMILES [NH3+][C@@H](CCC(=O)N[C@@H](CS)C(=O)NCC(=O)[O-])C(=O)[O-]
EC numbers: 2.A.60.1.14

The same reaction in each source database:
- BiGG r2309 (Resistance-Nodulation-Cell Division (RND)): Reduced glutathione [extracellular] + Bicarbonate [extracellular] + Norepinephrine [cytosol] = Reduced glutathione [cytosol] + Bicarbonate [cytosol] + Norepinephrine [extracellular]
- VMH r2309: Bicarbonate [cytosol] + Reduced glutathione [cytosol] + Norepinephrine [extracellular] => Bicarbonate [extracellular] + Norepinephrine [cytosol] + Reduced glutathione [extracellular]
